L-ascorbate biosynthesis V (MetaCyc pathway)

12 reactions in ModelSEED biochemistry, ordered through shared intermediates.

1. H2O + 2 NAD + UDP-glucose <=> 2 NADH + 3 H+ + UDPglucuronate
  UDP-glucose:NAD+ 6-oxidoreductase, rxn00211; EC 1.1.1.22; dG'0 -2.5 +/- 0.7 kcal/mol (eQuilibrator)
2. UDPglucuronate <=> UDPgalacturonate
  UDP-glucuronate 4-epimerase, rxn01008; EC 5.1.3.6; dG'0 0.2 +/- 0.3 kcal/mol (openTECR)
3. UTP + H+ + Glucose-1-phosphate <=> PPi + UDP-glucose
  UTP:alpha-D-glucose-1-phosphate uridylyltransferase, rxn00213; EC 2.7.7.9; dG'0 0.7 +/- 0.4 kcal/mol (openTECR)
4. Glucose-1-phosphate <=> D-glucose-6-phosphate
  alpha-D-Glucose 1-phosphate 1,6-phosphomutase, rxn00704; EC 5.4.2.2, 5.4.2.5; dG'0 -1.7 +/- 0.6 kcal/mol (openTECR)
5. H2O + L-Galactono-1,4-lactone => H+ + L-Galactonate
  R07680, rxn07495; EC 3.1.1.-; dG'0 -5.9 +/- 0.6 kcal/mol (eQuilibrator)
6. NADP + L-Galactonate <=> NADPH + H+ + D-Galacturonate
  R07676, rxn07491; EC 1.1.1.-, 1.1.1.365; dG'0 5.4 +/- 0.4 kcal/mol (eQuilibrator)
7. UTP + H+ + Glucose-1-phosphate <=> PPi + UDP-GLUCOSE
  UDPG pyrophosphorylase, rxn19777; EC 2.7.7.9; dG'0 0.7 +/- 0.4 kcal/mol (openTECR)
8. H2O + 2 NAD + UDP-GLUCOSE <=> 2 NADH + 3 H+ + UDPglucuronate
  UDPG dehydrogenase, rxn27418; EC 1.1.1.22; dG'0 -3.2 +/- 0.7 kcal/mol (eQuilibrator)
9. Glucose-1-phosphate <=> alpha-D-Glucose 6-phosphate
  phosphoglucose mutase, rxn20583; EC 5.4.2.2; dG'0 -1.7 +/- 0.6 kcal/mol (openTECR)
10. D-Galacturonate 1-phosphate => UDPgalacturonate
  alpha-D-galacturonate 1-phosphate synthase, rxn21436
11. H2O + D-Galacturonate 1-phosphate => Phosphate + D-Galacturonate
  alpha-D-galacturonate 1-phosphate phosphatase, rxn21438; dG'0 -3.8 +/- 0.5 kcal/mol (eQuilibrator)
12. L-Galactono-1,4-lactone + Acceptor <=> L-Ascorbate + H+ + Donor-H2
  L-galactono-1,4-lactone dehydrogenase, rxn21440

Classes: Ascorbate Biosynthesis; Vitamin Biosynthesis; Cofactor, Prosthetic Group, Electron Carrier, and Vitamin Biosynthesis

Contains: UDP-α-D-galacturonate biosynthesis I (from UDP-D-glucuronate); UDP-α-D-glucose biosynthesis I; UDP-α-D-glucuronate biosynthesis (from UDP-glucose)